NDUFAF3 (NADH dehydrogenase (ubiquinone) 1 alpha subcomplex, assembly factor 3)
Signalling relations curated in SPIKE. Organism: Homo sapiens.

Interacts with: KIR3DL1 (Y2H) [PMID 18624398]